SynGO synapse annotation of Ybx1
Organism: Mus musculus
Type: Gene Ontology causal activity model
Rationale: The protein co-purifies with post-synaptic densities in a purification scheme starting from juvenile mouse hippocampus, and is identified by mass spectrometry. - The protein is listed in Sup.Table S12 tab "other fractions". 19/09/2018 Pim - Protein mentioned on row 3226 of Suppl.Table.12. Experimental description: "juvenile mouse hippocampus"

Annotated activities:
1. activity of Ybx1 [cell fractionation, mass spectrometry: PMID 25211037]
   occurs in: synapse (part of hippocampal formation) [PMID 25211037]

Gene products: Ybx1